UMP biosynthesis via de novo pathway in Azorhizobium caulinodans (strain ATCC 43989 / DSM 5975 / JCM 20966 / LMG 6465 / NBRC 14845 / NCIMB 13405 / ORS 571)

Class: Pyrimidine metabolism

Sub-pathway: (S)-dihydroorotate from bicarbonate
Step 2 of 3: Aspartate carbamoyltransferase catalytic subunit, gene pyrB (AZC_2851), UniProt A8ICW0, EC 2.1.3.2
  carbamoyl phosphate + L-aspartate = N-carbamoyl-L-aspartate + phosphate + H(+) [RHEA:20013]
  Evidence for the pathway: by sequence model

Sub-pathway: orotate from (S)-dihydroorotate (quinone route)
Step 1 of 1: Dihydroorotate dehydrogenase (quinone), gene pyrD (AZC_4640), UniProt A8HZX8, EC 1.3.5.2
  (S)-dihydroorotate + a quinone = orotate + a quinol [RHEA:30187]
  Cofactors: FMN
  Location: Cell membrane; Peripheral membrane protein
  Function: Catalyzes the conversion of dihydroorotate to orotate with quinone as electron acceptor.
  Evidence for the pathway: by sequence model
